Type: small molecule
Organism: Homo sapiens

Targets:
- [this small molecule] up-regulates the quantity of 5-amino-1-(5-phosphonato-D-ribosyl)imidazolium-4-carboxylate(2-) (small molecule) as its precursor. PMID 33179964

Regulator: 5-amino-1-(5-phosphonato-beta-D-ribosyl)imidazol-3-ium
Identifier: CHEBI:137981